Reaction: alpha-D-Glc-(1->3)-alpha-D-Man-(1->2)-alpha-D-Man-(1->2)-alpha-D-Man-(1->3)-[alpha-D-Man-(1->2)-alpha-D-Man-(1->3)-[alpha-D-Man-(1->2)-alpha-D-Man-(1->6)]-alpha-D-Man-(1->6)]-beta-D-Man-(1->4)-beta-D-GlcNAc-(1->4)-alpha-D-GlcNAc-diphosphodolichol + a dolichyl beta-D-glucosyl phosphate = alpha-D-Glc-(1->3)-alpha-D-Glc-(1->3)-alpha-D-Man-(1->2)-alpha-D-Man-(1->2)-alpha-D-Man-(1->3)-[alpha-D-Man-(1->2)-alpha-D-Man-(1->3)-[alpha-D-Man-(1->2)-alpha-D-Man-(1->6)]-alpha-D-Man-(1->6)]-beta-D-Man-(1->4)-beta-D-GlcNAc-(1->4)-alpha-D-GlcNAc-diphosphodolichol + H(+) + C80 dolichol phosphate
Mass and charge balanced.
Compounds:
- alpha-D-Glc-(1->3)-alpha-D-Man-(1->2)-alpha-D-Man-(1->2)-alpha-D-Man-(1->3)-[alpha-D-Man-(1->2)-alpha-D-Man-(1->3)-[alpha-D-Man-(1->2)-alpha-D-Man-(1->6)]-alpha-D-Man-(1->6)]-beta-D-Man-(1->4)-beta-D-GlcNAc-(1->4)-alpha-D-GlcNAc-diphosphodolichol (MNXM1370985; metacycM:CPD-5169), C156H258N2O67P2, charge -2, SMILES CC(=O)N[C@H]1[C@H](O[C@H]2[C@H](O)[C@@H](NC(C)=O)[C@@H](OP(=O)([O-])OP(=O)([O-])OCCC(C)CC/C=C(/C)CC/C=C(/C)CC/C=C(/C)CC/C=C(/C)CC/C=C(/C)CC/C=C(/C)CC/C=C(/C)CC/C=C(/C)CC/C=C(/C)CC/C=C(/C)CC/C=C(/C)CC/C=C(/C)CC/C=C(\C)CC/C=C(\C)CCC=C(C)C)O[C@@H]2CO)O[C@H](CO)[C@@H](O[C@@H]2O[C@H](CO[C@H]3O[C@H](CO[C@H]4O[C@H](CO)[C@@H](O)[C@H](O)[C@@H]4O[C@H]4O[C@H](CO)[C@@H](O)[C@H](O)[C@@H]4O)[C@@H](O)[C@H](O[C@H]4O[C@H](CO)[C@@H](O)[C@H](O)[C@@H]4O[C@H]4O[C@H](CO)[C@@H](O)[C@H](O)[C@@H]4O)[C@@H]3O)[C@@H](O)[C@H](O[C@H]3O[C@H](CO)[C@@H](O)[C@H](O)[C@@H]3O[C@H]3O[C@H](CO)[C@@H](O)[C@H](O)[C@@H]3O[C@H]3O[C@H](CO)[C@@H](O)[C@H](O[C@H]4O[C@H](CO)[C@@H](O)[C@H](O)[C@H]4O)[C@@H]3O)[C@@H]2O)[C@@H]1O
- a dolichyl beta-D-glucosyl phosphate (MNXM728545; metacycM:CPD-166), C86H142O9P, charge -1, SMILES CC(C)=CCC/C(C)=C/CC/C(C)=C/CC/C(C)=C\CC/C(C)=C\CC/C(C)=C\CC/C(C)=C\CC/C(C)=C\CC/C(C)=C\CC/C(C)=C\CC/C(C)=C\CC/C(C)=C\CC/C(C)=C\CC/C(C)=C\CC/C(C)=C\CCC(C)CCOP(=O)([O-])O[C@@H]1O[C@H](CO)[C@@H](O)[C@H](O)[C@H]1O
- alpha-D-Glc-(1->3)-alpha-D-Glc-(1->3)-alpha-D-Man-(1->2)-alpha-D-Man-(1->2)-alpha-D-Man-(1->3)-[alpha-D-Man-(1->2)-alpha-D-Man-(1->3)-[alpha-D-Man-(1->2)-alpha-D-Man-(1->6)]-alpha-D-Man-(1->6)]-beta-D-Man-(1->4)-beta-D-GlcNAc-(1->4)-alpha-D-GlcNAc-diphosphodolichol (MNXM1370987; metacycM:CPD-5170), C162H268N2O72P2, charge -2, SMILES CC(=O)N[C@H]1[C@H](O[C@H]2[C@H](O)[C@@H](NC(C)=O)[C@@H](OP(=O)([O-])OP(=O)([O-])OCCC(C)CC/C=C(/C)CC/C=C(/C)CC/C=C(/C)CC/C=C(/C)CC/C=C(/C)CC/C=C(/C)CC/C=C(/C)CC/C=C(/C)CC/C=C(/C)CC/C=C(/C)CC/C=C(/C)CC/C=C(/C)CC/C=C(\C)CC/C=C(\C)CCC=C(C)C)O[C@@H]2CO)O[C@H](CO)[C@@H](O[C@@H]2O[C@H](CO[C@H]3O[C@H](CO[C@H]4O[C@H](CO)[C@@H](O)[C@H](O)[C@@H]4O[C@H]4O[C@H](CO)[C@@H](O)[C@H](O)[C@@H]4O)[C@@H](O)[C@H](O[C@H]4O[C@H](CO)[C@@H](O)[C@H](O)[C@@H]4O[C@H]4O[C@H](CO)[C@@H](O)[C@H](O)[C@@H]4O)[C@@H]3O)[C@@H](O)[C@H](O[C@H]3O[C@H](CO)[C@@H](O)[C@H](O)[C@@H]3O[C@H]3O[C@H](CO)[C@@H](O)[C@H](O)[C@@H]3O[C@H]3O[C@H](CO)[C@@H](O)[C@H](O[C@H]4O[C@H](CO)[C@@H](O)[C@H](O[C@H]5O[C@H](CO)[C@@H](O)[C@H](O)[C@H]5O)[C@H]4O)[C@@H]3O)[C@@H]2O)[C@@H]1O
- H(+) (MNXM1; mnx:PROTON), H, charge 1, SMILES [H+]
- C80 dolichol phosphate (MNXM731232; metacycM:CPD-17833), C80H131O4P, charge -2, SMILES CC(C)=CCC/C(C)=C/CC/C(C)=C/CC/C(C)=C\CC/C(C)=C\CC/C(C)=C\CC/C(C)=C\CC/C(C)=C\CC/C(C)=C\CC/C(C)=C\CC/C(C)=C\CC/C(C)=C\CC/C(C)=C\CC/C(C)=C\CC/C(C)=C\CCC(C)CCOP(=O)([O-])[O-]

The same reaction in each source database:
- MetaCyc: alpha-D-Glc-(1->3)-alpha-D-Man-(1->2)-alpha-D-Man-(1->2)-alpha-D-Man-(1->3)-[alpha-D-Man-(1->2)-alpha-D-Man-(1->3)-[alpha-D-Man-(1->2)-alpha-D-Man-(1->6)]-alpha-D-Man-(1->6)]-beta-D-Man-(1->4)-beta-D-GlcNAc-(1->4)-alpha-D-GlcNAc-diphosphodolichol + a dolichyl beta-D-glucosyl phosphate => alpha-D-Glc-(1->3)-alpha-D-Glc-(1->3)-alpha-D-Man-(1->2)-alpha-D-Man-(1->2)-alpha-D-Man-(1->3)-[alpha-D-Man-(1->2)-alpha-D-Man-(1->3)-[alpha-D-Man-(1->2)-alpha-D-Man-(1->6)]-alpha-D-Man-(1->6)]-beta-D-Man-(1->4)-beta-D-GlcNAc-(1->4)-alpha-D-GlcNAc-diphosphodolichol + a dolichyl phosphate + H+

Names: dolichyl-P-Glc:Glc1Man2GlcNAc2-PPdolichol alpha-1,3-glucosyltransferase; dolichyl-P-Glc:Glc1Man9GlcNAc2-PP-dolichol alpha-1,3-glucosyltransferase
EC numbers: 2.4.1.265 (dolichyl-P-Glc:Glc1Man9GlcNAc2-PP-dolichol alpha-1,3-glucosyltransferase)
Source identifiers: MetaCyc RXN-5471
MetaNetX MNXR197057
